# CysLT2 receptor
Class: G protein-coupled receptor
Family: Leukotriene receptors
Genes: human CYSLTR2; mouse Cysltr2; rat Cysltr2

Ligands:
Endogenous: LTC4 (agonist, full agonist; pEC50 8.1-8.6; human; Ca2+ mobilisation assay in HEK-293 cells; PMID 10913337, 11093801)
Endogenous: LTC4 (agonist, full agonist; pEC50 7.3; human; β-arrestin assay in C2C12 myofibroblasts; PMID 21078884)
Endogenous: LTC4 (agonist, full agonist; pEC50 7.0-7.2; human; aequorin-based Ca2+ assay in HEK-293 cells; PMID 10851239, 21078884)
Endogenous: LTC4 (agonist, full agonist; pIC50 8.4-8.5; human; against [3H]LTD4 in COS-7 or HEK-293 cells; PMID 10851239, 11093801)
Endogenous: LTC4 (agonist, full agonist; pEC50 7.2; human; Ca2+ mobilization assay in HUVEC; PMID 21753081)
Endogenous: LTD4 (agonist, full agonist; pIC50 7.2; human; against [3H]LTC4 in COS-1 cells; PMID 10913337)
Endogenous: LTD4 (agonist, full agonist; pEC50 7.5; human; β-arrestin assay in C2C12; PMID 21078884)
Endogenous: LTD4 (agonist, full agonist; pEC50 7.4; human; Ca2+ mobilization assay in HUVEC; PMID 21753081)
Endogenous: LTD4 (agonist, full agonist; pIC50 8.2; human; against [3H]LTD4 in HEK-293 cells; PMID 11093801)
Endogenous: LTD4 (agonist, full agonist; pEC50 6.8-7.0; human; aequorin-based Ca2+ assay in HEK-293 cells; PMID 10851239, 21078884)
Endogenous: LTD4 (agonist, full agonist; pEC50 8.0-8.6; human; Ca2+ mobolisation assay in HEK-293 cells; PMID 10913337, 11093801, 21753081)
Endogenous: LTD4 (agonist, full agonist; pKi 7.3-8.1; human; Ki1 and Ki2 against [3H]LTC4 in human lung parenchyma; PMID 9547367)
Endogenous: LTE4 (agonist, partial agonist; pEC50 6.5-7.1; human; Ca2+ mobilization assay in HEK-293 cells; PMID 10913337, 11093801)
Endogenous: LTE4 (agonist, partial agonist; pIC50 5.7; human; against [3H]LTC4 in COS-1 cells; PMID 10913337)
Endogenous: LTE4 (agonist, partial agonist; pIC50 6.2-6.2; human; against [3H]LTD4 in COS-7 or HEK-293 cells; PMID 10851239, 11093801)
Endogenous: LTE4 (agonist, partial agonist; pEC50 5.6-5.9; human; aequorin-based Ca2+ assay in HEK-293 cells; PMID 10851239, 21078884)
Endogenous: LTE4 (agonist, partial agonist; pKi 6.5; human; Ki against [3H]LTC4 in human lung parenchyma; PMID 9547367)
Approved drug: pranlukast (antagonist; pIC50 5.4; human; PMID 10851239)
Approved drug: pranlukast (antagonist; pA2 7.1; human; PMID 25839425)
Approved drug: zafirlukast (antagonist; pIC50 5.1; human; againist [3H]LTD4 in COS-7 cells; PMID 10851239)
Approved drug: zafirlukast (antagonist; pIC50 5.2; human; against 10nM LTD4 aequorin-based Ca2+ assay in CHO cells; PMID 20423349)
Approved drug: zafirlukast (antagonist; pA2 6.9; human; against LTC4 Ca2+ mobilisation assay in HUVEC; PMID 25839425)
BAYu9773 (agonist, partial agonist; pIC50 6.2-6.4; human; against [3H]LTD4 COS-7, HEK-293 or CHO cells; PMID 10851239, 11093801, 20423349)
BAYu9773 (agonist, partial agonist; pEC50 7.0; human; Ca2+ mobilization assay in HEK-293 cells; PMID 11093801)
BAYu9773 (agonist, partial agonist; pEC50 7.2; human; aequorin-based Ca2+ assay in CHO cells; PMID 20423349)
N-methyl LTC4 (agonist, full agonist; pEC50 6.9; human; aequorin-based Ca2+ assay in HEK-293 cells; PMID 21078884)
N-methyl LTC4 (agonist, full agonist; pEC50 8.1; human; β-arrestin assay in C2C12 myofibroblasts; PMID 21078884)
[3H]LTC4 (agonist, full agonist; pKd 10.5; human; in HUVEC; PMID 21753081)
[3H]LTC4 (agonist, full agonist; pKd 8.5; human; in COS-1 cells; PMID 10913337)
[3H]LTC4 (agonist, full agonist; pKd 7.0-10.8; human; Kd1 and Kd2 in human lung parenchyma; PMID 9547367)
[3H]LTD4 (agonist, full agonist; pKd 7.3-9.4; human; Kd1 and Kd-2 in COS-7 cells; PMID 10851239)
BAYu9773 (antagonist; pKB 6.5-6.7; human; against LTD4 and LTC4 human pulmonary vein contraction; PMID 1331415)
BAYu9773 (antagonist; pIC50 7.7-7.7; human; against 10nM LTD4 - LTC4 aequorin-based Ca2+ assay in CHO cells; PMID 20423349)
BAYu9773 (antagonist; pIC50 5.3; human; against 300nM LTD4 β-arrestin Assay in C2C12 myofibroblasts; PMID 21903747)
BAYu9773 (antagonist; pIC50 6.5; human; against 10nM LTD4 Ca2+ mobilisation assay in HEK-293; PMID 11093801)
BAYu9773 (antagonist; pA2 6.8-7.7; rat; PMID 7698171)
BayCysLT2 (antagonist, selective; pA2 8.4; human; PMID 21753081)
BayCysLT2 (antagonist, selective; pA2 8.3; human; PMID 21753081)
BayCysLT2 (antagonist, selective; pIC50 6.6-7.3; human; PMID 21903747)
HAMI3379 (antagonist, selective; pIC50 7.4; human; PMID 20423349)
HAMI3379 (antagonist; pIC50 8.4-8.4; human; against 10nM LTD4 -LTC4 aequorin-based Ca2+ assay in CHO cells; PMID 20423349)
ONO-2570366 (antagonist; pIC50 7.8; human; PMID 31811124)
[3H]ICI-198615 (antagonist; pKd 5.2; human; in human lung parenchyma; PMID 1329767)
compound 13e [PMID: 31811124] (antagonist; pIC50 5.7; human; PMID 31811124)
compound 15b [PMID: 31811124] (antagonist; pIC50 9.2; human; PMID 31811124)
iralukast (antagonist; pA2 6.8; human; against LTC4 Ca2+ mobilisation assay in HUVEC; PMID 25839425)
pobilukast (antagonist; pA2 6.2; human; PMID 25839425)

Rank order of potency: LTC4 ≥ LTD4 >> LTE4 (Human)